# mmu-miR-17-5p (part 2 of 3)

Organism: Mus musculus
Source: DIANA-TarBase

Targets supported by HITS-CLIP, continued:
Med17, Med18, Med19, Med20, Med21, Med23, Med25, Med26, Med28, Med30, Med7, Medag, Mef2a, Mef2c, Mef2d, Megf10, Megf8, Meis2, Meis3, Melk, Mepce, Mesd, Met, Metrn, Metrnl,
Mettl15, Mettl16, Mettl18, Mettl21a, Mettl25b, Mettl26, Mettl3, Mettl6, Mettl8, Mettl9, Mex3b, Mex3d, Mfap3, Mfap3l, Mfap5, Mfhas1, Mfn1, Mfn2, Mfsd11, Mfsd12, Mga, Mgarp, Mgat3, Mgat4b, Mgat5,
Mgll, Mgst1, Mia2, Mia3, Mib1, Mical1, Mical2, Mical3, Micall1, Micu3, Mid2, Mideas, Mief1, Mief2, Mier1, Mier3, Miga1, Miga2, Mims1, Mindy1, Mindy2, Mindy3, Mink1, Minpp1, Mios,
Mipep, Mis12, Mis18a, Mis18bp1, Miso1, Mitf, Mkln1, Mknk1, Mkrn1, Mkrn2, Mks1, Mlf1, Mlh3, Mlkl, Mllt10, Mllt11, Mllt3, Mllt6, Mlxip, Mlxipl, Mlycd, Mmaa, Mmachc, Mmd, Mmgt1,
Mmp12, Mmp15, Mms19, Mmut, Mns1, Moap1, Mob1b, Mob2, Mob3a, Mob3b, Mob3c, Mob4, Mocos, Mocs3, Mon1b, Mon2, Morc3, Mosmo, Mospd2, Mospd3, Mpc2, Mpeg1, Mphosph10, Mphosph8, Mphosph9,
Mpp1, Mpp2, Mpp7, Mppe1, Mpst, Mpzl2, Mras, Mrc1, Mre11a, Mroh1, Mrpl11, Mrpl19, Mrpl3, Mrpl33, Mrpl35, Mrpl39, Mrpl4, Mrpl44, Mrpl46, Mrpl50, Mrpl51, Mrps10, Mrps18b, Mrps22, Mrps24,
Mrps25, Mrps27, Mrps28, Mrps35, Mrps9, Mrrf, Mrs2, Mrtfa, Mrtfb, Ms4a4b, Ms4a4c, Ms4a6b, Ms4a6d, Ms4a7, Msantd4, Msi2, Msl1, Msl2, Msl3l2, Msr1, Msrb2, Mta3, Mtarc1, Mtcl2, Mtcl3,
Mterf3, Mtf2, Mtfp1, Mtfr1l, Mtg1, Mthfd1l, Mthfr, Mtif2, Mtln, Mtm1, Mtmr1, Mtmr10, Mtmr12, Mtmr4, Mtmr6, Mtmr7, Mtmr9, Mtnap1, Mto1, Mtor, Mtpap, Mtr, Mtrr, Mtss1, Mtss2,
Mttp, Mturn, Mtus1, Mtx2, Muc3a, Mug1, Mug2, Mup3, Mup7, Musk, Mustn1, Mvp, Mxd1, Mxi1, Myb, Mybpc3, Mycbp, Mycl, Myd88, Myf5, Myh1, Myh11, Myh14, Myh3, Myh4,
Myh6, Myh7, Myh8, Myl12b, Myl3, Mylk, Mylk2, Mylk4, Mylpf, Mynn, Myo10, Myo18a, Myo18b, Myo19, Myo1b, Myo1d, Myo1e, Myo1g, Myo5a, Myo6, Myo9a, Myocd, Myod1, Myog, Myom1,
Myom2, Myorg, Myot, Myt1l, N4bp1, N4bp2, N4bp2l1, N4bp2l2, NA, Naa15, Naa16, Naa25, Naa30, Naa35, Naa40, Naa60, Naaa, Nab1, Nabp1, Nacc2, Nadk, Nadk2, Nae1, Naf1, Naglu,
Naif1, Naip2, Nanos1, Nap1l2, Napepld, Napg, Narf, Nat10, Nat8f2, Natd1, Nav1, Nav2, Nav3, Naxd, Nbas, Nbea, Nbeal1, Nbeal2, Nbn, Ncapd3, Ncapg, Ncapg2, Ncbp2as2, Ncdn, Nceh1,
Nck1, Nck2, Nckap1l, Ncoa1, Ncoa2, Ncoa3, Ncoa5, Ncoa6, Ncoa7, Ncor2, Ndfip1, Ndfip2, Ndrg2, Ndrg4, Ndst2, Ndufab1, Ndufaf3, Ndufaf4, Ndufaf6, Ndufb2, Ndufb7, Neb, Nebl, Necap1, Nectin3,
Nedd1, Negr1, Neil1, Nek1, Nek2, Nek4, Nek6, Nek7, Nelfa, Nell2, Nemf, Nemp1, Nemp2, Neto1, Neu1, Neu3, Neurl1b, Neurl4, Neurod1, Nfam1, Nfat5, Nfatc1, Nfatc2, Nfia, Nfib,
Nfil3, Nfkbiz, Nfrkb, Nfs1, Nfu1, Nfxl1, Nfya, Ngly1, Nherf1, Nhlrc2, Nhs, Nhsl1, Nhsl3, Niban1, Nicn1, Nif3l1, Nifk, Nin, Nip7, Nipa2, Nipal3, Nipsnap3b, Nit2, Nkap, Nkapd1,
Nkrf, Nktr, Nkx2-5, Nlk, Nln, Nlrc3, Nlrc5, Nlrx1, Nmd3, Nme1, Nme4, Nmi, Nmnat1, Nmnat3, Nmral1, Nmt2, Noazfp, Noc4l, Noct, Nol10, Nol11, Nol12, Nol4l, Nol8, Nom1,
Nomo1, Nop16, Nop53, Nop58, Nop9, Nos2, Nosip, Notch1, Notch3, Notch4, Nox4, Npas2, Npat, Npc1, Npepl1, Nppa, Nptxr, Nr1d1, Nr1d2, Nr1h2, Nr1h3, Nr2c1, Nr2c2, Nr2f2, Nr2f6,
Nr3c2, Nr4a1, Nr4a2, Nr4a3, Nr6a1, Nrap, Nrde2, Nrip1, Nrn1, Nrros, Nsd3, Nsg2, Nsmaf, Nsun4, Nsun6, Nt5c2, Nt5c3, Nt5dc1, Nt5dc3, Ntn4, Ntng2, Ntrk2, Nuak2, Nudcd2, Nudt12,
Nudt18, Nudt5, Nudt7, Nuf2, Numb, Nup133, Nup155, Nup160, Nup210, Nup214, Nup35, Nup37, Nup42, Nup43, Nup50, Nup98, Nus1, Nvl, Nxpe2, Nxpe3, Nxt2, Oard1, Oas2, Oas3, Obscn,
Obsl1, Ocln, Ocrl, Ofd1, Oga, Ogfod1, Ogfod2, Ogfod3, Ogfrl1, Oip5, Oit3, Olfm1, Olfml1, Olfml2a, Onecut1, Onecut2, Opa1, Oplah, Oprl1, Optn, Orai1, Orai3, Orc2, Orc3, Orc5,
Orm1, Ormdl1, Ormdl2, Osbp2, Osbpl11, Osbpl1a, Osbpl2, Osbpl3, Osbpl7, Osbpl8, Osgin1, Osgin2, Osm, Osmr, Ostf1, Ostm1, Otc, Otud1, Otud6b, Otud7b, Otulin, Otulinl, Ovca2, Oxa1l, Oxr1,
Oxsm, Oxsr1, P2rx4, P2rx7, P2ry10, P2ry10b, P2ry12, P2ry6, P4ha2, Pabir2, Pacs1, Paf1, Pafah1b2, Pag1, Pah, Paip2b, Pak1ip1, Pak2, Pak3, Pak5, Pakap, Palb2, Pald1, Palm3, Palmd,
Pals1, Pan2, Pan3, Pank1, Pank2, Panx1, Papolg, Papss2, Paqr3, Paqr4, Paqr7, Paqr9, Pard6b, Pard6g, Parg, Parm1, Parp11, Parp14, Parp2, Parp4, Parp6, Parp8, Parpbp, Parvb, Parvg,
Pask, Patj, Patl1, Patz1, Pax7, Paxbp1, Paxip1, Pbdc1, Pbk, Pbrm1, Pbx3, Pcbd2, Pccb, Pcdh1, Pcdh10, Pcdh11x, Pcdh17, Pcdh19, Pcdh7, Pcdh9, Pcdhac2, Pcdhb17, Pcdhb18, Pcdhga1, Pcdhga12,
Pced1a, Pcgf3, Pcgf5, Pcgf6, Pcif1, Pck1, Pclo, Pcmtd1, Pcmtd2, Pcnp, Pcnt, Pcnx1, Pcnx3, Pcnx4, Pcp4l1, Pctp, Pcyt1a, Pcyt1b, Pdcd10, Pdcd11, Pdcd1lg2, Pdcd4, Pdcd5, Pdcd7, Pdcl,
Pde1a, Pde2a, Pde4a, Pde4b, Pde4d, Pde4dip, Pde5a, Pde7a, Pde8a, Pdgfa, Pdgfb, Pdhb, Pdhx, Pdik1l, Pdk1, Pdk2, Pdk4, Pdlim3, Pdp1, Pdp2, Pdpk1, Pdpr, Pds5a, Pds5b, Pdss1,
Pdss2, Pdxk, Pdzd2, Pdzrn3, Peak1, Pecam1, Pecr, Peli1, Peli2, Penk, Pepd, Per1, Per3, Pet100, Pex1, Pex11b, Pex2, Pex3, Pex6, Pex7, Pfas, Pfdn4, Pfkfb1, Pfkfb3, Pfkp,
Pfn2, Pgam2, Pgap1, Pgap2, Pgap4, Pggt1b, Pgls, Pglyrp2, Pgm1, Pgm2l1, Pgm3, Pgm5, Pgp, Pgpep1, Pgs1, Phactr2, Phactr4, Phaf1, Pheta1, Phf1, Phf11c, Phf12, Phf13, Phf19, Phf20,
Phf20l1, Phf21a, Phf3, Phf6, Phf8, Phip, Phka1, Phka2, Phkb, Phkg2, Phlda1, Phlpp2, Phospho2, Phrf1, Phtf1, Phtf2, Phyh, Phyhd1, Phyhip, Pi15, Pi4k2a, Pi4k2b, Pi4ka, Pias1, Pias4,
Pibf1, Pick1, Pid1, Pif1, Piga, Pigc, Pigf, Pigg, Pigk, Pign, Pigo, Pigq, Pigr, Pigu, Pigx, Pik3c2a, Pik3c2b, Pik3c3, Pik3ca, Pik3cb, Pik3cd, Pik3cg, Pik3ip1, Pik3r1, Pik3r3,
Pik3r4, Pikfyve, Pim1, Pim3, Pinx1, Pip4k2a, Pip4k2b, Pip4p1, Pip4p2, Pip5k1b, Pipox, Pir, Pirb, Pirt, Pithd1, Pitpnc1, Pitpnm2, Pitx2, Pkd1, Pkia, Pkmyt1, Pkn1, Pknox1, Pkp2, Pkp4,
Pla2g5, Pla2g6, Pla2r1, Plaa, Plaat3, Plag1, Plagl1, Plagl2, Plau, Plaur, Plbd1, Plcb2, Plcb4, Plcd1, Plce1, Plcl1, Plcl2, Plcxd2, Pld1, Plek, Plekha1, Plekha2, Plekha3, Plekha5, Plekha6,
Plekha7, Plekha8, Plekhb2, Plekhf2, Plekhg5, Plekhh1, Plekhj1, Plekhm1, Plekhm2, Plekhm3, Plg, Plk4, Plod2, Plp2rt, Plpp3, Pls1, Plscr4, Plxdc1, Plxna2, Plxna3, Plxna4, Plxnc1, Plxnd1, Pm20d1, Pm20d2,
Pmaip1, Pmepa1, Pmm2, Pmpcb, Pms1, Pms2, Pnisr, Pnkd, Pnma8b, Pno1, Pnp, Pnpla2, Pnpla8, Poc1a, Poc5, Podnl1, Podxl, Pofut1, Pogk, Poglut2, Poglut3, Pogz, Pold3, Pole2, Pole4,
Polg, Polg2, Polh, Polk, Poll, Polm, Polq, Polr1a, Polr1e, Polr2h, Polr2l, Polr3a, Polr3b, Polr3c, Polr3e, Polr3f, Polr3g, Polr3gl, Polr3k, Pom121, Pomk, Pomp, Pon1, Popdc1, Porcn,
Pot1a, Pou2f1, Pou6f1, Ppara, Ppard, Pparg, Ppargc1a, Ppargc1b, Ppat, Ppcdc, Ppfia1, Ppfibp2, Pphln1, Ppif, Ppig, Ppih, Ppil3, Ppil4, Ppip5k2, Ppm1a, Ppm1b, Ppm1d, Ppm1f, Ppm1h, Ppm1k,
Ppm1l, Ppme1, Ppp1r10, Ppp1r12b, Ppp1r12c, Ppp1r13b, Ppp1r13l, Ppp1r14c, Ppp1r16b, Ppp1r2, Ppp1r3a, Ppp1r3b, Ppp1r3e, Ppp1r3g, Ppp1r7, Ppp1r9a, Ppp1r9b, Ppp2r2a, Ppp2r2c, Ppp2r2d, Ppp2r3a, Ppp2r5a, Ppp2r5e, Ppp3ca, Ppp3cb,
Ppp3cc, Ppp4r3a, Ppp4r3b, Ppp6c, Pprc1, Ppt2, Pptc7, Ppwd1, Prag1, Prcp, Prdm1, Prdm15, Prdm16, Prdm2, Prdm4, Prdm5, Preb, Prelp, Prex1, Prex2, Prf1, Prg4, Prim2, Prkaa1, Prkaa2,
Prkab2, Prkag2, Prkar2a, Prkca, Prkcb, Prkcd, Prkce, Prkch, Prkcq, Prkdc, Prkg1, Prkg2, Prkx, Prmt3, Prmt6, Prmt9, Prob1, Proc, Prodh2, Pros1, Proser1, Proser2, Prox1, Prpf18, Prpf38a,
Prpf39, Prpf4, Prpf40a, Prps1, Prps1l3, Prps2, Prr11, Prr12, Prr14, Prr14l, Prr15, Prr5, Prrc1, Prrc2c, Prrg1, Prrt1, Prune2, Prxl2c, Psd3, Psd4, Pskh1, Psmb8, Psmb9, Psmd5, Psmd9,
Psme2b, Psme4, Psmf1, Psmg1, Pspc1, Pstpip2, Ptar1, Ptbp2, Ptbp3, Ptcd1, Ptcd3, Ptch1, Ptdss1, Ptdss2, Pten, Pter, Ptger4, Ptgir, Ptgr2, Ptgs2, Ptk2b, Ptp4a1, Ptp4a3, Ptpn1, Ptpn13,
Ptpn14, Ptpn2, Ptpn21, Ptpn22, Ptpn3, Ptpn4, Ptpn5, Ptpn6, Ptpn7, Ptpn9, Ptprb, Ptprc, Ptprd, Ptpre, Ptprg, Ptprj, Ptprm, Ptpro, Ptprz1, Ptrh2, Pts, Pum3, Pura, Purb, Pus1,
Pus10, Pvr, Pwwp2a, Pwwp3a, Pwwp3b, Pxdc1, Pxk, Pxmp2, Pygl, Pygm, Pyroxd2, Pzp2, Qki, Qpct, Qpctl, Qprt, Qser1, R3hcc1l, R3hdm1, Rab11fip2, Rab11fip5, Rab21, Rab22a, Rab23, Rab27a,
Rab29, Rab2b, Rab33b, Rab38, Rab39b, Rab3a, Rab3gap2, Rab3il1, Rab3ip, Rab40c, Rab43, Rab5a, Rab6b, Rab7b, Rab8a, Rab8b, Rabep1, Rabgap1l, Rabggta, Rabl2, Rac2, Rad17, Rad18, Rad50, Rad51b,
Rad52, Rad54b, Rad54l, Rad54l2, Rai1, Rala, Ralbp1, Ralgapa1, Ralgapa2, Ralgapb, Ralgps1, Ralgps2, Ramp2, Ramp3, Ranbp10, Ranbp9, Rap1a, Rap1gap2, Rap2a, Rap2b, Rap2c, Rapgef2, Rapgef4, Rapgef6, Rapgefl1,
Raph1, Rara, Rarres2, Rars2, Rasa3, Rasal2, Rasal3, Rasgef1a, Rasgef1b, Rasgrp1, Rasgrp2, Rasl11b, Rasl12, Rassf1, Rassf2, Rassf4, Rassf8, Raver1, Raver2, Rb1, Rb1cc1, Rbbp5, Rbbp9, Rbfa, Rbfox3,
Rbl1, Rbl2, Rbm12, Rbm12b2, Rbm14, Rbm15, Rbm15b, Rbm18, Rbm20, Rbm24, Rbm26, Rbm27, Rbm28, Rbm33, Rbm34, Rbm38, Rbm4, Rbm41, Rbm47, Rbm4b, Rbm5, Rbm6, Rbms3, Rbp4, Rbpj,
Rbpms, Rbsn, Rc3h1, Rc3h2, Rcan1, Rcan2, Rcan3, Rcbtb1, Rcbtb2, Rcc1, Rcc1l, Rchy1, Rcl1, Rcor3, Rdh10, Rdh11, Rdh12, Rdh13, Rdh14, Rdh5, Rdh7, Rdm1, Reck, Reep1, Reep6,
Rel, Relch, Rell1, Reln, Reps1, Reps2, Resf1, Ret, Retreg1, Retsat, Rev1, Rexo1, Rexo2, Rfc2, Rfk, Rfng, Rftn1, Rftn2, Rfwd3, Rfx1, Rfx3, Rfx5, Rfx7, Rgcc, Rgl1,
Rgl2, Rgma, Rgmb, Rgn, Rgp1, Rgs1, Rgs10, Rgs12, Rgs16, Rgs19, Rgs2, Rgs5, Rhbdd1, Rhbdd2, Rhbdf2, Rhbdl1, Rheb, Rhobtb1, Rhobtb2, Rhobtb3, Rhof, Rhot1, Rhot2, Ric1, Ric8b,
Rif1, Rilpl1, Rimoc1, Rinl, Rint1, Riox1, Riox2, Ripk1, Ripor2, Rlf, Rlim, Rmc1, Rmdn1, Rmdn3, Rmi1, Rmi2, Rmnd5a, Rmnd5b, Rmp24, Rmp64, Rnaseh2a, Rnaseh2b, Rnasek, Rnasel, Rnf103,
Rnf11, Rnf111, Rnf115, Rnf122, Rnf123, Rnf13, Rnf130, Rnf138, Rnf139, Rnf141, Rnf144b, Rnf145, Rnf146, Rnf149, Rnf150, Rnf152, Rnf157, Rnf168, Rnf169, Rnf185, Rnf19a, Rnf2, Rnf20, Rnf207, Rnf216,
Rnf217, Rnf220, Rnf24, Rnf26, Rnf34, Rnf38, Rnf40, Rnf41, Rnf43, Rnf44, Rnf6, Rnf8, Rnft1, Rnft2, Rngtt, Rnls, Rnmt, Rnpc3, Rnpep, Rnpepl1, Ro60, Robo2, Rock1, Rogdi, Rora,
Rp2, Rpf1, Rpf2, Rpgrip1l, Rpia, Rpl3l, Rpp38, Rpp40, Rprd1a, Rprd2, Rps19bp1, Rps27rt, Rps6ka1, Rps6ka3, Rps6ka4, Rps6ka5, Rps6kb1, Rps6kb2, Rptor, Rpusd4, Rrad, Rragd, Rreb1, Rrp12, Rrp1b,
Rsad2, Rsbn1, Rsbn1l, Rsf1, Rspry1, Rsrc2, Rtf1, Rtl5, Rtl8b, Rtn1, Rttn, Rubcn, Rubcnl, Rufy2, Rufy3, Rundc1, Runx1, Runx1t1, Runx2, Runx3, Rusc2, Rwdd4a, Rxrg, Rxylt1, Ryr1,
Ryr2, S100pbp, S1pr1, S1pr2, Saal1, Sack1g, Sacm1l, Sacs, Safb2, Sall1, Sall4, Samd10, Samd12, Samd4, Samd4b, Samd8, Samd9l, Samm50, Samtor, Sanbr, Sap130, Sap30, Sar1b, Sardh, Sart1,
Sash1, Satb1, Satb2, Sbf2, Sbk1, Sbno1, Sc5d, Scaf4, Scai, Scamp1, Scamp2, Scarb2, Scarf1, Sccpdh, Scfd1, Scmh1, Scml4, Scn1a, Scn2a, Scn4a, Scn5a, Scoc, Scrn3, Scrt1, Scube2,
Scx, Scyl2, Scyl3, Sdad1, Sdccag8, Sde2, Sdhaf1, Sdhaf2, Sdr39u1, Sds, Sdsl, Sec11a, Sec14l2, Sec14l4, Sec16b, Sec22a, Sec22c, Sec23ip, Sec31b, Sec61a2, Secisbp2l, Selenbp1, Selenoi, Selenop, Selenos,
Sell, Selp, Sema3a, Sema3e, Sema4b, Sema4c, Sema4d, Sema4f, Sema6a, Sema6d, Sema7a, Senp1, Senp2, Senp5, Senp7, Sephs1, Sephs2, Sepsecs, Septin1, Septin10, Septin11, Septin2, Septin5, Septin6, Septin7,
Septin8, Septin9, Serbp1, Serhl, Serinc5, Serpina10, Serpina12, Serpina1a, Serpina1b, Serpina1c, Serpina1d, Serpina1e, Serpina3k, Serpinb6b, Serpinb9, Serpinc1, Serpind1, Serpine1, Serpine2, Serpinf2, Serpini1, Sertad1, Sertad2, Sesn1, Sesn2,
Sestd1, Setbp1, Setx, Sez6l, Sfi1, Sfmbt1, Sfmbt2, Sft2d1rt, Sft2d3, Sfxn1, Sgca, Sgcb, Sgcg, Sgk1, Sgk2, Sgk3, Sgms1, Sgms2, Sgo2a, Sgpp1, Sgsm3, Sgtb, Sh2b3, Sh3bgrl2, Sh3bp2,
Sh3bp4, Sh3bp5, Sh3bp5l, Sh3d19, Sh3gl3, Sh3kbp1, Sh3rf1, Shank2, Shank3, Shc4, Shcbp1, Shisa6, Shld1, Shoc2, Shprh, Shq1, Shroom3, Shtn1, Siae, Siah1a, Siah2, Sidt1, Sidt2, Sigirr, Sik1,
Sik2, Sike1, Simc1, Sipa1l1, Sipa1l3, Sirpa, Sirt1, Sirt4, Sirt6, Sirt7, Ska2, Skap1, Skic3, Skida1, Skp2, Sla, Slain1, Slain2, Slamf6, Slamf7, Slc10a1, Slc10a3, Slc10a7, Slc11a1, Slc11a2,
Slc12a2, Slc12a5, Slc12a7, Slc12a9, Slc15a2, Slc15a4, Slc16a1, Slc16a10, Slc16a12, Slc16a2, Slc16a3, Slc17a2, Slc17a5, Slc17a6, Slc17a7, Slc17a8, Slc18a2, Slc19a2, Slc1a2, Slc1a4, Slc1a5, Slc20a2, Slc22a23, Slc22a7, Slc23a1,
Slc23a2, Slc24a2, Slc25a12, Slc25a13, Slc25a15, Slc25a16, Slc25a20, Slc25a22, Slc25a23, Slc25a25, Slc25a26, Slc25a32, Slc25a33, Slc25a34, Slc25a35, Slc25a36, Slc25a37, Slc25a40, Slc25a42, Slc25a45, Slc25a46, Slc25a47, Slc25a51, Slc26a10, Slc26a2,
Slc27a1, Slc27a4, Slc27a5, Slc29a2, Slc29a3, Slc2a12, Slc2a2, Slc2a3, Slc2a6, Slc30a1, Slc30a4, Slc30a5, Slc30a6, Slc30a9, Slc31a1, Slc31a2, Slc33a1, Slc35a3, Slc35a5, Slc35b1, Slc35b3, Slc35c1, Slc35d1, Slc35d2, Slc35d3,
Slc35e4, Slc35f3, Slc35f5, Slc35f6, Slc35g1, Slc35g2, Slc35h1, Slc36a1, Slc36a4, Slc37a2, Slc37a4, Slc38a1, Slc38a9, Slc39a10, Slc39a14, Slc39a8, Slc39a9, Slc3a1, Slc40a1, Slc41a1, Slc41a2, Slc43a2, Slc45a3, Slc45a4, Slc46a1,
Slc49a3, Slc49a4, Slc4a10, Slc4a1ap, Slc4a3, Slc4a4, Slc4a7, Slc52a2, Slc5a3, Slc67a1, Slc6a13, Slc6a7, Slc6a8, Slc71a2, Slc72a1, Slc7a1, Slc7a2, Slc7a6, Slc7a7, Slc7a8, Slc8a1, Slc8b1, Slc9a1, Slc9a6, Slc9a7,
Slc9a8, Slc9d1, Slco1a1, Slco1b2, Slco1c1, Slco2a1, Slco2b1, Slco4a1, Slco5a1, Slf1, Slf2, Slfn2, Slfn5, Slirp, Slitrk3, Slitrk4, Slk, Slmap, Slx1b, Slx4, Slx4ip, Slx9, Smad1, Smad2, Smad3,
Smad5, Smad6, Smad7, Smap2, Smarca2, Smarcad1, Smarcb1, Smarcd1, Smarcd2, Smarcd3, Smc5, Smcr8, Smg6, Smim10l2a, Smim12, Smim13, Smim14, Smim15, Smim7, Smim8, Smoc2, Smox, Smpd1, Smpd2, Smpd4,
Smpdl3a, Smpdl3b, Smtn, Smtnl2, Smug1, Smurf1, Smurf2, Smyd4, Smyd5, Snai1, Snap23, Snapc1, Snf8, Snhg11, Snip1, Snn, Snrk, Sntb1, Sntb2, Snupn, Snx10, Snx11, Snx13, Snx16, Snx18,
Snx25, Snx30, Snx33, Snx7, Soat1, Sobp, Socs1, Socs2, Socs3, Socs4, Socs6, Socs7, Sod2, Sod3, Sorbs1, Sorbs2, Sorl1, Sort1, Sos1, Sos2, Sowahc, Sox18, Sox6, Sox8, Sox9,
Sp2, Sparcl1, Spast, Spata1, Spata13, Spata2, Speg, Spen, Spg7, Sphk2, Spidr, Spin4, Spindoc, Spink5, Spire1, Spn, Spns1, Spopl, Spp2, Sppl2a, Sppl2b, Spr, Spred1, Spred2, Spred3,
Spring1, Sprtn, Spry1, Spry2, Spryd3, Spryd4, Spsb1, Sptb, Sptbn2, Sptlc2, Sptssa, Spty2d1, Sqor, Srbd1, Srcap, Srd5a3, Srek1, Srek1ip1, Srfbp1, Srgap2, Srgap3, Srgn, Srp54c, Srpk1, Srpk2,
Srprb, Srr, Srxn1, Ss18l1, Ssbp2, Ssh1, Ssh2, Sspn, Ssu72, St3gal1, St3gal4, St3gal6, St6gal1, St6galnac4, St8sia1, St8sia4, Stab1, Stag1, Stam, Stam2, Stambp, Stap2, Stard13, Stard3nl, Stard5,
Stard6, Stard7, Stard9, Stat1, Stat4, Stat5b, Stbd1, Stc1, Steap2, Steap4, Steep1, Stil, Stim1, Stim2, Stimate, Sting1, Stk10, Stk11ip, Stk17b, Stk26, Stk35, Stk38l, Stk39, Stk4, Stk40,
Ston2, Stox2, Stra6l, Stradb, Strip2, Strn, Strn3, Stx16, Stx17, Stx3, Stx6, Stx7, Stx8, Stxbp2, Stxbp3, Stxbp5, Styxl2, Suclg1, Suclg2, Suco, Suds3, Sufu, Sugt1, Sult1d1, Suox,
Supt20, Supt3, Supt7l, Supv3l1, Surf2, Susd3, Susd6, Suv39h2, Sv2a, Svil, Swap70, Swsap1, Swt1, Syce2, Syde2, Syk, Syncrip, Syne1, Syne2, Syne3, Syne4, Synj1, Synj2, Synj2bp, Synpo2,
Synrg, Sypl1, Sys1, Syt1, Syt11, Syt13, Syt4, Sytl2, Syvn1, Szt2, Tab1, Tab3, Tacc1, Tacc2, Tada1, Tada3, Taf1, Taf13, Taf1a, Taf1d, Taf3, Taf4, Taf4b, Taf5, Taf9b,
Tanc2, Tango2, Tank, Taok1, Taok2, Taok3, Tap1, Tapt1, Tarbp2, Tars3, Tasl, Tasor, Tasor2, Tasp1, Tat, Tatdn2, Tbc1d1, Tbc1d10b, Tbc1d13, Tbc1d14, Tbc1d22b, Tbc1d23, Tbc1d24, Tbc1d2b, Tbc1d30,
Tbc1d31, Tbc1d32, Tbc1d4, Tbc1d5, Tbc1d8, Tbc1d8b, Tbc1d9, Tbc1d9b, Tbcb, Tbccd1, Tbcd, Tbce, Tbcel, Tbck, Tbk1, Tbkbp1, Tbl1xr1, Tbpl1, Tbrg4, Tbx20, Tbx21, Tbx3, Tcaim, Tcea1, Tceanc,
Tceanc2, Tcf7l2, Tcn2, Tcp11l2, Tcta, Tdp2, Tdrd3, Tdrkh, Tead1, Tead3, Tedc2, Tefm, Tek, Tenm3, Tent2, Tent4a, Tent4b, Tent5a, Tent5c, Tep1, Terf1, Terf2ip, Tes, Tes3-ps, Tesmin,
Tet1, Tet2, Tex10, Tex2, Tex30, Tfam, Tfap4, Tfb1m, Tfcp2, Tfdp2, Tfe3, Tfeb, Tfip11, Tfpi, Tfr2, Tfrc, Tgds, Tgfb1, Tgfb1i1, Tgfb2, Tgfbr1, Tgfbr3, Tgfbrap1, Tgm2, Tgoln1,
Tgs1, Thada, Thap1, Thap11, Thap12, Thap2, Thap4, Themis, Thg1l, Thnsl1, Thoc1, Thoc2, Thoc2l, Thoc5, Thoc6, Thoc7, Thop1, Thrb, Thrsp, Thumpd1, Thumpd3, Thy1, Tia1, Tial1, Tiam1,
Tiam2, Ticam1, Ticrr, Tigar, Tigd2, Timm17a, Timm44, Timm9, Timp4, Tiparp, Tiprl, Tirap, Tjp1, Tjp2, Tjp3, Tk2, Tkfc, Tlcd1, Tlcd4, Tle3, Tlk1, Tln2, Tlr1, Tlr2, Tlr3,
Tlr4, Tm4sf1, Tm6sf1, Tmbim1, Tmc6, Tmc7, Tmc8, Tmcc1, Tmcc3, Tmco1, Tmed5, Tmed7, Tmed8, Tmeff1, Tmem101, Tmem106a, Tmem106b, Tmem117, Tmem121b, Tmem126a, Tmem126b, Tmem127, Tmem128, Tmem129, Tmem131,
Tmem131l, Tmem135, Tmem138, Tmem143, Tmem150c, Tmem154, Tmem161b, Tmem163, Tmem167, Tmem168, Tmem170, Tmem170b, Tmem175, Tmem179b, Tmem18, Tmem181a, Tmem182, Tmem183a, Tmem184c, Tmem185b, Tmem186, Tmem19, Tmem205, Tmem209, Tmem214,
Tmem219, Tmem229a, Tmem229b, Tmem230, Tmem243, Tmem248, Tmem268, Tmem38a, Tmem39b, Tmem41a, Tmem45a, Tmem47, Tmem50b, Tmem60, Tmem62, Tmem63a, Tmem63b, Tmem64, Tmem65, Tmem68, Tmem69, Tmem70, Tmem71, Tmem86a, Tmem87a,
Tmem87b, Tmem94, Tmem9b, Tmf1, Tmod2, Tmppe, Tmprss6, Tmt1b, Tmtc2, Tmtc4, Tmx3, Tmx4, Tnf, Tnfaip3, Tnfaip8, Tnfaip8l1, Tnfaip8l2, Tnfrsf11a, Tnfrsf13b, Tnfrsf18, Tnfrsf19, Tnfrsf1b, Tnfrsf21, Tnfrsf26, Tnfrsf4,
Tnfrsf8, Tnfrsf9, Tnfsf10, Tnfsf11, Tnfsf12, Tnfsf14, Tnfsf8, Tnik, Tnks, Tnnc1, Tnni1, Tnni3k, Tnnt1, Tnnt2, Tnnt3, Tnpo1, Tnrc6b, Tnrc6c, Tns1, Tob1, Tob2, Tollip, Tom1l2, Tomm20, Tomm40l,
Tomm6, Tomm70a, Top2b, Tor1b, Tor4a, Tox, Tox4, Tpcn1, Tpcn2, Tpd52, Tpk1, Tpp2, Tpra1, Trabd, Trabd2b, Tradd, Traf1, Traf2, Traf3, Traf3ip2, Traf4, Traf6, Trak1, Trak2, Tram2,
Trappc10, Trappc11, Trappc12, Trappc13, Trappc2, Trappc4, Trappc5, Trappc8, Trappc9, Treh, Trex1, Trib1, Trim13, Trim2, Trim21, Trim23, Trim24, Trim25, Trim26, Trim27, Trim3, Trim30d, Trim32, Trim36, Trim37,
Trim41, Trim47, Trim54, Trim55, Trim56, Trim63, Trim72, Trim8, Trio, Triobp, Trip10, Trip11, Trip13, Trmt10b, Trmt10c, Trmt1l, Trmt2a, Trmt2b, Trmt5, Trmt6, Trp53bp1, Trp53bp2, Trp53i13, Trp53inp1, Trp53inp2,
Trps1, Trpv2, Trrap, Trub1, Trub2, Tsc1, Tsc22d3, Tsc22d4, Tsen2, Tsfm, Tsg101, Tshz1, Tsn, Tspan12, Tspan13, Tspan18, Tspan2, Tspan32, Tspan5, Tspyl5, Tsr1, Tst, Tstd3, Ttbk2, Ttc1,
Ttc13, Ttc14, Ttc17, Ttc19, Ttc21b, Ttc27, Ttc28, Ttc32, Ttc38, Ttc39b, Ttc4, Ttc7, Ttc7b, Ttc9, Tti1, Ttk, Ttll12, Ttll4, Ttll5, Ttn, Ttpa, Ttpal, Ttr, Tuba4a, Tuba8,
Tube1, Tubgcp5, Tubgcp6, Tufm, Tulp4, Tusc2, Tut1, Tut4, Tvp23b, Twf2, Twnk, Txlnb, Txndc11, Txndc16, Txndc9, Tyk2, U2surp, Uap1, Uba5, Uba6, Uba7, Ubac1, Ubac2, Ubald1, Ubald2,
Ubap1, Ubash3a, Ubash3b, Ubc, Ube2a, Ube2d1, Ube2d2a, Ube2d3, Ube2e1, Ube2e2, Ube2f, Ube2g1, Ube2k, Ube2n, Ube2w, Ube3a, Ube3c, Ube4a, Ubfd1, Ubl3, Ubl4a, Ubn1, Ubn2, Ubox5, Ubp1,
Ubr1, Ubr2, Ubr4, Ubr7, Ubtd1, Ubxn2b, Ubxn7, Uchl5, Ucp2, Ufl1, Ufsp2, Uggt1, Uggt2, Ugt1a1, Ugt1a5, Ugt1a7c, Ugt2b1, Ugt2b34, Ugt2b35, Ugt2b36, Ugt3a1, Ugt3a2, Uimc1, Ulk2, Umad1,
Umps, Unc119b, Unc13a, Unc13d, Unc45b, Unc50, Unc5d, Unc80, Unc93b1, Unkl, Uox, Upf2, Upp2, Uqcc1, Uqcc6, Urgcp, Uri1, Uroc1, Usf2, Usf3, Usp10, Usp11, Usp12, Usp13, Usp15,
Usp16, Usp20, Usp24, Usp28, Usp3, Usp32, Usp33, Usp34, Usp36, Usp37, Usp38, Usp39, Usp40, Usp42, Usp45, Usp46, Usp48, Usp49, Usp53, Usp54, Usp6nl, Usp9x, Uspl1, Utp14b, Utp15,
Utp18, Utp20, Utp23, Utp25, Utp6, Utrn, Uty, Vac14, Vamp1, Vamp2, Vamp8, Vangl1, Vapb, Vav1, Vav2, Vav3, Vcpip1, Vcpkmt, Vegfa, Vezf1, Vgll3, Vhl, Vipas39, Vkorc1, Vkorc1l1,
Vldlr, Vma12, Vma21, Vmac, Vmn1r66, Vopp1, Vps13b, Vps13c, Vps13d, Vps25, Vps29, Vps33b, Vps35l, Vps37c, Vps39, Vps4b, Vps50, Vps52, Vps53, Vps54, Vps8, Vrk1, Vrk3, Vsir, Vtn,
Vwa8, Wapl, Wars1, Was, Washc4, Wbp4, Wdcp, Wdfy1, Wdfy2, Wdfy3, Wdfy4, Wdr11, Wdr13, Wdr19, Wdr20, Wdr3, Wdr35, Wdr37, Wdr4, Wdr45, Wdr47, Wdr59, Wdr7, Wdr81, Wdr89,
Wee1, Wfdc21, Wfs1, Whamm, Wipf1, Wipf2, Wipf3, Wiz, Wnk2, Wnt5a, Wrn, Wrnip1, Wtap, Wwc2, Wwp1, Xab2, Xdh, Xiap, Xirp1, Xirp2, Xk, Xpa, Xpc, Xpnpep3, Xpo4,
Xpo5, Xpo6, Xpo7, Xrcc2, Xrcc4, Xrn1, Xylb, Yaf2, Yars2, Yeats2, Yes1, Yipf1, Yipf2, Yipf6, Yju2b, Ylpm1, Yod1, Ypel2, Ypel4, Ypel5, Ythdc1, Ythdc2, Ythdf2, Ythdf3, Yy1,
Zap70, Zbed6, Zbtb1, Zbtb10, Zbtb11, Zbtb16, Zbtb20, Zbtb21, Zbtb24, Zbtb25, Zbtb26, Zbtb33, Zbtb34, Zbtb35, Zbtb38, Zbtb39, Zbtb4, Zbtb40, Zbtb41, Zbtb43, Zbtb44, Zbtb45, Zbtb46, Zbtb47, Zbtb5,
Zbtb6, Zbtb7a, Zbtb7b, Zbtb7c, Zbtb8os, Zbtb9, Zc3h10, Zc3h11a, Zc3h12c, Zc3h12d, Zc3h13, Zc3h4, Zc3h6, Zc3h7a, Zc3h8, Zc3hav1l, Zc3hc1, Zcchc14, Zcchc2, Zcchc4, Zcchc7, Zcchc8, Zdhhc1, Zdhhc13, Zdhhc15,
Zdhhc17, Zdhhc18, Zdhhc20, Zdhhc21, Zdhhc3, Zdhhc6, Zdhhc8, Zdhhc9, Zeb2, Zer1, Zfand2a, Zfand4, Zfand5, Zfand6, Zfat, Zfc3h1, Zfhx2, Zfhx3, Zfhx4, Zfp1, Zfp110, Zfp111, Zfp119a, Zfp119b, Zfp120
